Drug: Resmetirom (USAN/INN)
KEGG drug D11602
Also called: Rezdiffra (TN)

## Properties
  Formula: C17H12Cl2N6O4
  Exact mass: 434.0297
  Mol weight: 435.221

## Efficacy
  Antidyslipidemia, Thyroid hormone receptor beta agonist

## Diseases
  Nonalcoholic steatohepatitis

## Targets
  NR1A2 (THRB)

## Pathways of the targets
  Neuroactive ligand-receptor interaction (hsa04080)
  Thyroid hormone signaling pathway (hsa04919)

## Interactions
  DDI search

## Class
  Hormonal agent
  DG01953  Thyroid preparation

## Classification
  Drug groups > Hormonal agent > DG01953  Thyroid preparation
  Target-based classification of drugs > Nuclear receptors > Thyroid hormone like receptors > Thyroid hormone receptor (THR) > NR1A2 (THRB)
  New drug approvals in the USA [br08319.html] > New molecular entities and new therapeutic biological products
  New drug approvals in the USA, Europe and Japan [br08328.html] > Approval dates by FDA, EMA and PMDA

## Comment
  Treatment of non-alcoholic steatohepatitis (NASH) and hypercholesterolemia/dyslipidemia
  Product: D11602<US>

## Cross-references
  CAS: 920509-32-6
  PubChem: 405226469
